Kif21b (MGI:MGI:109234)
Organism: Mus musculus
Type: Gene Ontology causal activity model

Activities:
1. activity of Kif21b [mutant phenotype: PMID 29078390]
   is causally upstream of or within corpus callosum development [mutant phenotype: PMID 29078390]

Gene products: Kif21b